Caption: The photorespiration metabolic pathway in A. thaliana. Metabolic phenotypes of A. thaliana mutants affected in various steps of the photorespiration metabolic pathway (highlighted in bold) were used to test the performance of the PhenoMeter. By correctly matching query phenotypes to their most functionally closely related counterparts (e.g., matching the phenotypes of mutants affected in the same gene rather than different genes), phenotypic pattern matching tools like the PhenoMeter should ideally discriminate between phenotypes of functionally closely related perturbations such as disruption at different steps of a metabolic pathway like photorespiration. Steps performed by unknown gene products are indicated with a “?.”
Paper: PhenoMeter: A Metabolome Database Search Tool Using Statistical Similarity Matching of Metabolic Phenotypes for High-Confidence Detection of Functional Links. Adam J. Carroll, et al. Front Bioeng Biotechnol. 2015;3:106. PMC4518198, F1
Pathway figure: The photorespiration metabolic pathway in A
